MAP3K11 (Homo sapiens): relations recorded in Comparative Toxicogenomics Database

MAP3K11 is affected by Copper [PMID 30911355]; FR900359 [PMID 37730182]; NSC 23766 [PMID 22166487]; Sulfates [PMID 25395096]; acrolein [PMID 32699268]; aflatoxin B1 [PMID 27153756]; all-trans-retinoic acid [PMID 33167477]; alpha-pinene [PMID 32699268]; aristolochic acid A [PMID 33212167]; caffeine [PMID 35688186]; chelator [PMID 30911355]; copper(II) sulfate [PMID 19549813]; crocidolite asbestos [PMID 17331233]; cyclosporin A [PMID 20106945, 25562108]; diazinon [PMID 22964155]; doxorubicin [PMID 29803840]; fulvestrant [PMID 12154049]; lipopolysaccharide [PMID 17698565]; ozone [PMID 32699268, 35430440]; poly(I:C) [PMID 17698565]; raloxifene hydrochloride [PMID 12154049]; selenomethionine [PMID 17222674]; thimerosal [PMID 27188386]; urethane [PMID 28818685]; valproic acid [PMID 17963808, 21427059, 25979313, 28001369, 29154799].
MAP3K11 is affected by volatile organic compound [PMID 32699268]; zinc oxide [PMID 22166487].